Possible Homo sapiens genes, matched automatically to the figure's text: IL6, IL13, TNF, IRF1

Caption: Graphical summary of the pathogenesis of COVID-19 symptoms and therapeutic strategies. The insulin/IGF signaling pathway plays an important role in many biological processes, such as energy metabolism and cell survival. SARS-CoV-2 infection impairs transcriptional expression of the insulin/IGF signaling pathway in the host lung, liver adipose tissue, and pancreatic cells, which is likely attributed to interferon regulatory factor 1 (IRF1). The pathological trait is aggravated in whole blood, a systemic indicator, of critical patients with COVID-19 with exacerbated cell damage, cell death, and metabolic abnormalities, which could be ameliorated by androgen (DHT) and/or glucocorticoid (DEX) interventions. Higher basal IRF1 expression by pathological (older age, male sex, obesity, and diabetes) and/or genetic (IRF1 intron variant rs17622656-A) reasons in respiratory, metabolic, and/or endocrine organs might contribute to synergistic upregulation of IRF1 in response to SARS-CoV-2 infection, which may make the people more vulnerable to COVID-19.
Paper: SARS-CoV-2 infection impairs the insulin/IGF signaling pathway in the lung, liver, adipose tissue, and pancreatic cells via IRF1. Jihoon Shin, et al. Metabolism. 2022 Aug;133:155236-155236. PMC9173833, F6
Pathway figure: SARS-CoV-2 infection impairs the insulin/IGF signaling pathway in the lung, liver, adipose tissue, and pancreatic cells via IRF1
